Drug: Selumetinib (USAN/INN)
KEGG drug D09666

Properties:
Formula: C17H15BrClFN4O3
Exact mass: 456.0000
Mol weight: 457.68

Efficacy:
Antineoplastic, Mitogen-activated extracellular signal-regulated kinase (MEK) inhibitor

Targets:
MAP2K (MEK)

Pathways of the targets:
MAPK signaling pathway (hsa04010)
ErbB signaling pathway (hsa04012)
Ras signaling pathway (hsa04014)

Metabolism:
Enzyme: CYP3A4, UGT1A1, UGT1A3; CYP2C19, CYP1A2, CYP2C9, CYP2E1, CYP3A5

Class:
Antineoplastic
DG03137  MEK inhibitor
Metabolizing enzyme substrate
DG01892  CYP1A2 substrate
DG01642  CYP2C9 substrate
DG01639  CYP2C19 substrate
DG02855  CYP2E1 substrate
DG01633  CYP3A/CYP3A4 substrate
DG02913  CYP3A4 substrate
DG02925  CYP3A5 substrate
DG02924  UGT substrate
DG03183  UGT1A1 substrate
DG03184  UGT1A3 substrate

Classification:
Anatomical Therapeutic Chemical (ATC) classification > L ANTINEOPLASTIC AND IMMUNOMODULATING AGENTS > L01 ANTINEOPLASTIC AGENTS > L01E PROTEIN KINASE INHIBITORS > L01EE Mitogen-activated protein kinase (MEK) inhibitors > L01EE04 Selumetinib
Drug groups > Antineoplastic > DG03137  MEK inhibitor > DG01414  Selumetinib
Drug groups > Metabolizing enzyme substrate > DG01892  CYP1A2 substrate > DG01414  Selumetinib
Drug groups > Metabolizing enzyme substrate > DG01642  CYP2C9 substrate > DG01414  Selumetinib
Drug groups > Metabolizing enzyme substrate > DG01639  CYP2C19 substrate > DG01414  Selumetinib
Drug groups > Metabolizing enzyme substrate > DG02855  CYP2E1 substrate > DG01414  Selumetinib
Drug groups > Metabolizing enzyme substrate > DG01633  CYP3A/CYP3A4 substrate > DG02913  CYP3A4 substrate > DG01414  Selumetinib
Drug groups > Metabolizing enzyme substrate > DG02925  CYP3A5 substrate > DG01414  Selumetinib
Drug groups > Metabolizing enzyme substrate > DG02924  UGT substrate > DG03183  UGT1A1 substrate > DG01414  Selumetinib
Drug groups > Metabolizing enzyme substrate > DG02924  UGT substrate > DG03184  UGT1A3 substrate > DG01414  Selumetinib
Target-based classification of drugs > Protein kinases > Serine/threonine kinases > STE group > MAP2K (MEK)
Drug metabolizing enzymes and transporters [br08309.html] > Drug metabolizing enzymes

Comment:
ATC code: L01EE04
Chemical structure group: DG01414
Product (DG01414): D10024<JP/US>

Cross-references:
CAS: 606143-52-6
PubChem: 124490406
PDB-CCD: 3EW[PDBj]
LigandBox: D09666
